Reaction: D-lyxose aldose-ketose-isomerase
KEGG reaction R01898

[Equation]
D-Xylulose <=> D-Lyxose

[Compounds]
  D-Xylulose (C00310, C5H10O5)
  D-Lyxose (C00476, C5H10O5)

[Substrate-product pairs]
  D-Xylulose / D-Lyxose (RC00516)

[Pathways]
  Pentose and glucuronate interconversions (map00040)

[Enzymes]
  D-lyxose ketol-isomerase (EC 5.3.1.15)

[Orthologs]
  D-lyxose ketol-isomerase (lyxA, K09988)

[Cross-references]
  RHEA: 14204
